p-Coumaroyltriacetic acid lactone
KEGG compound C12087

Properties:
- Formula: C15H12O5
- Exact mass: 272.0685
- Mol weight: 272.25

Cross-references:
- PubChem: 14236
- NIKKAJI: J1.825.081K
